Caption: AMP, adenosine 5′-monophosphate; IMP, inosine 5′-monophosphate; XMP, xanthosine 5′-monophosphate; GMP, guanosine 5′-monophosphate; MTA, methylthioadenosine; MTI, methylthioinosine; AdS, adenoylsuccinate; PfADA, P. falciparum adenosine deaminase; PfPNP, P. falciparum purine nucleoside phosphorylase; PfHGXPRT, P. falciparum hypoxanthine-guanine-xanthine phosphoribosyl transferase; PfAMPDA, P. falciparum adenosine 5′-monophosphate deaminase; PfIMPDH, P. falciparum inosine 5′-monophosphate dehydrogenase; PfGMPs, P. falciparum guanosine 5′-monophosphate synthase; PfAdSS, adenylosuccinate synthetase; PfAdSL, adenylosuccinate lyase. Pyrimidine pathway: OMP, orotidine 5′-monophosphate; UMP, uridine 5′-monophosphate; UTP, uridine 5′-triphosphate; CTP, cytidine 5′-triphosphate; PfCPSII, P. falciparum carbamoyl phosphate synthetase II; PfATCase, P. falciparum aspartate carbamoyltransferase; PfDHOase, P. falciparum dihydroorotase; PfDHODH, P. falciparum dihydroorotate dehydrogenase; PfOPRT, P. falciparum orotate phosphoribosyltransferase; PfODC, P. falciparum orotidine 5′-monophosphate decarboxylase; PfCTPs, P. falciparum cytidine 5′-triphosphate synthase. Polyamine Pathway: AdoMet, S-adenosylmethionine; AdoHC, S-adenosylhomocysteine; HC, homocysteine; Met, methionine; dcAdoMet, decarboxylated S-adenosylmethionine; PfSpdSyn, P. falciparum spermidine synthase; PfODCAdoMetDC, P. falciparum ornithine decarboxylase/S-adenosylmethionine decarboxylase; PfMetTfase, P. falciparum methyltransferase(s); PfAHC, P. falciparum S-adenosyl homocysteinase; PfMetSyn, P. falciparum methionine synthase; SAMS, P. falciparum S-adenosylmethionine synthase. The arrows indicate the direction of net flux. The metabolically un-favored direction is depicted with light arrows on reversible steps. Multiple arrows indicate pathways not shown entirely. The enzymes are boxed and acetylated enzymes are shown in green blocks.
Paper: Extensive lysine acetylation occurs in evolutionarily conserved metabolic pathways and parasite-specific functions during Plasmodium falciparum intraerythrocytic development. Jun Miao, et al. Mol Microbiol. ;89(4):660-675. PMC3757501, F4
Pathway figure: Extensive lysine acetylation occurs in evolutionarily conserved metabolic pathways and parasite-specific functions during Plasmodium falciparum intraerythrocytic development
